A KEGG ortholog group

[Reactions catalysed]
* (11R)-Carlactonoic acid + S-Adenosyl-L-methionine <=> (11R)-Methyl carlactonoate + S-Adenosyl-L-homocysteine (R13561)

[Pathways]
* Carotenoid biosynthesis (map00906)
* Biosynthesis of secondary metabolites (map01110)

Name of this ortholog: carlactonoate methyltransferase
KEGG ortholog K28535
Symbol: CLAMT
EC: 2.1.1.-

[Genes in model organisms]
* Arabidopsis thaliana (thale cress): AT4G36470
* Oryza sativa japonica (Japanese rice): 107275747, 4326930

[References]
* Wakabayashi T et al. Specific methylation of (11R)-carlactonoic acid by an Arabidopsis SABATH  methyltransferase. Planta 254:88 (2021) doi:10.1007/s00425-021-03738-6
